Receptor tyrosine-protein kinase erbB-3 (gene ERBB3, UniProt P21860, HMDBP01167, locus 12q13); also called Proto-oncogene-like protein c-ErbB-3, Tyrosine kinase-type cell surface receptor HER3

Organism: Homo sapiens
Type: enzyme
EC: 2.7.10.1
Location: Isoform 2:Secreted
General function: Involved in transmembrane receptor protein tyrosine kinase activity
Specific function: Binds and is activated by neuregulins and NTAK
Domains: Pkinase_Tyr (PF07714), Furin-like (PF00757), Recep_L_domain (PF01030)

Associated metabolites
Adenosine triphosphate; ADP

Gene Ontology
Component: cell part; membrane; membrane part; intrinsic to membrane; integral to membrane
Function: protein kinase activity; protein tyrosine kinase activity; transmembrane receptor protein tyrosine kinase activity; receptor signaling protein tyrosine kinase activity; transferase activity, transferring phosphorus-containing groups; binding; catalytic activity; transferase activity; kinase activity; nucleoside binding; purine nucleoside binding; adenyl nucleotide binding; protein binding; adenyl ribonucleotide binding; atp binding
Process: metabolic process; phosphate metabolic process; peptidyl-tyrosine phosphorylation; enzyme linked receptor protein signaling pathway; transmembrane receptor protein tyrosine kinase signaling pathway; phosphorus metabolic process; protein amino acid phosphorylation; cellular metabolic process; phosphorylation; cell surface receptor linked signaling pathway; signaling pathway; signaling

References
PMID 15489334, PMID 18691976, PMID 19369195, PMID 19534553, PMID 17389395, PMID 17344846, PMID 2687875, PMID 2164210, PMID 7685162, PMID 11325528, PMID 12939402, PMID 15358134, PMID 17701904, PMID 12154198